Nucleoli fibrillar center
Organism: Homo sapiens
Source: HPA subcellular, main location

Members (96):
- ALX3, ANKRD1, ASB2, BCAM, BEND4, BNC2, CACNG6, CEMIP, CFAP73, CFAP97, CNTNAP5, CRIPT, CRPPA, DCAF10, DKC1, DQX1, EIF4E3, ERICH1, ERICH2, FADS3, FBL, FBLL1, FGF14, FOXL2NB, GARIN5A, GGT5, GRINA, HEATR1, HECW1, HEYL, IP6K1, IP6K2, KDM4A, KDM5D, LENG9, LRRC47, LSM7, MALT1, MSH5, MUS81, N4BP1, NFKBIE, NKD1, NOLC1, NOP56, NOP58, NUAK1, OGDHL, OPLAH, PAGE1
- PDZD8, PELO, POLR1A, POLR1B, POLR1F, POLR1H, POLR2K, RBMS2, RGS22, RIMKLA, RPAIN, SESN1, SOWAHB, SP140, SPATA2, ST6GAL2, SUPT20H, TBX20, TCOF1, TERF1, TFCP2L1, TMEM120B, TMEM143, TMEM31, TMEM50B, TMEM79, TMOD2, TRAF4, TRIM41, TTF1, UBTF, URB1, USP35, UTP4, VENTX, VGLL4, YY1AP1, ZC3H12B, ZFHX2, ZNF142, ZNF174, ZNF385B, ZNF586, ZNF728, ZNF880, ZSCAN25